Reaction: sucrose:1,6-alpha-D-glucan 6-alpha-D-glucosyltransferase
KEGG reaction R06066

## Equation
1,6-alpha-D-Glucan(n) + Sucrose <=> 1,6-alpha-D-Glucan(n+1) + D-Fructose

## Compounds
  D-Fructose (C00095, C6H12O6)

## Enzymes
  sucrose---1,6-alpha-glucan 3(6)-alpha-glucosyltransferase (EC 2.4.1.125)
  dextransucrase (EC 2.4.1.5)

## Orthologs
  dextransucrase (gtfB_C_D, K00689)

## Comment
  Same as: R02120
